Candidate Homo sapiens genes, from OCR of the figure and alias matching: MICE, F2, BAD

Caption: Schematic demonstrating the effects of AMPK signaling in stroke. +, Activation; −, inhibition; F6P, fructose-6-phosphate; F2–6P, fructose-2,6-bisphosphate; PFK2, phosphofructokinase 2; PPP, pentose phosphate pathway; G6P, glucose-6-phosphate. [Color figure can be viewed in the online issue, which is available at wileyonlinelibrary.com.]
Paper: Function of the Master Energy Regulator Adenosine Monophosphate-Activated Protein Kinase in Stroke. Bharti Manwani, et al. J Neurosci Res. ;91(8):1018-1029. PMC4266469, Fig. 1
Pathway figure: Schematic demonstrating the effects of AMPK signaling in stroke
